Organism: Streptococcus pneumoniae (strain CGSP14)

Sub-pathway: glycine from L-serine
Step 1 of 1: Serine hydroxymethyltransferase, gene glyA (SPCG_1002), UniProt B2IPI0, EC 2.1.2.1
  (6R)-5,10-methylene-5,6,7,8-tetrahydrofolate + glycine + H2O = (6S)-5,6,7,8-tetrahydrofolate + L-serine [RHEA:15481]
  Cofactors: pyridoxal 5'-phosphate
  Location: Cytoplasm
  Function: Catalyzes the reversible interconversion of serine and glycine with tetrahydrofolate (THF) serving as the one-carbon carrier. This reaction serves as the major source of one-carbon groups required for the biosynthesis of purines, thymidylate, methionine, and other important biomolecules. Also exhibits THF-independent aldolase activity toward beta-hydroxyamino acids, producing glycine and aldehydes, via a retro-aldol mechanism.
  Evidence for the pathway: by sequence model

Pathway: glycine biosynthesis (amino-acid biosynthesis) in Streptococcus pneumoniae (strain CGSP14).
